POU6F2 (POU class 6 homeobox 2)
Homo sapiens, CollecTRI

Content: signed transcription factor to target gene interactions collected from curated and text-mined resources

Targets with no sign in the literature, counted as activated by default (4):
- CYP19A1 (cytochrome P450 family 19 subfamily A member 1): ExTRI; PMID 14614536
- TYR (tyrosinase): ExTRI; PMID 14614536
- NF1 (neurofibromin 1): ExTRI; PMID 3198608
- CDKN2A (cyclin dependent kinase inhibitor 2A): HTRI; PMID 19340300
